Action of Bruton's tyrosine kinase (BTK) inhibitors and redistribution lymphocytosis
Clinical Safety Profile of Bruton’s Tyrosine Kinase (BTK) Inhibitors in Chronic Lymphocytic Leukaemia: A Real-World Ambispective Study From India. Alexander Muacevic, et al. Cureus. 2026 May 19;18(5). PMC13280304, F10

In normal B-cell receptor (BCR) signalling, activation of BTK leads to downstream signalling through PLCγ2 and NF-κB pathways, promoting B-cell survival and retention within lymphoid tissues. BTK inhibitors such as ibrutinib and acalabrutinib block this pathway, resulting in impaired adhesion and chemokine signalling. Consequently, malignant B cells redistribute from lymph nodes into the peripheral blood, leading to transient lymphocytosis.PLCγ2: phospholipase C gamma 2; NF-κB: nuclear factor kappa B; LYN: LYN proto-oncogene; SYK: spleen tyrosine kinase; MAPK: mitogen-activated protein kinase; CXCR4: C-X-C chemokine receptor type 4; CXCR5: C-X-C chemokine receptor type 5; CLL: chronic lymphocytic leukemiaImage Credit: The schematic was created by the authors using Microsoft Word (Microsoft Corp., Redmond, WA, USA)

Possible Homo sapiens genes, matched automatically to the figure's text: BTK, BCR, LYN, SYK, PLCG2, CXCR4, CXCR5
